MNXR190978: Fatty acyl CoA transport via ABC system

Reaction: octadecanoyl-CoA (MNXM1104352) [side 1] + H(+) (MNXM1) [side 1] + ADP (MNXM40333) [side 1] + phosphate (MNXM9) [side 1] = octadecanoyl-CoA (MNXM1104352) [side 2] + ATP (MNXM3) [side 1] + H2O (WATER) [side 1]
Mass and charge balanced. Transport between compartments.
Compounds:
- octadecanoyl-CoA (MNXM1104352; chebi:57394), C39H66N7O17P3S, charge -4, SMILES CCCCCCCCCCCCCCCCCC(=O)SCCNC(=O)CCNC(=O)[C@H](O)C(C)(C)COP(=O)([O-])OP(=O)([O-])OC[C@H]1O[C@@H](N2C=NC3=C2N=CN=C3N)[C@H](O)[C@@H]1OP(=O)([O-])[O-]
- H(+) (MNXM1; mnx:PROTON), H, charge 1, SMILES [H+]
- ADP (MNXM40333; chebi:456216), C10H12N5O10P2, charge -3, SMILES NC1=NC=NC2=C1N=CN2[C@@H]1O[C@H](COP(=O)([O-])OP(=O)([O-])[O-])[C@@H](O)[C@H]1O
- phosphate (MNXM9; chebi:43474), HO4P, charge -2, SMILES [H]OP(=O)([O-])[O-]
- ATP (MNXM3; chebi:30616), C10H12N5O13P3, charge -4, SMILES NC1=NC=NC2=C1N=CN2[C@@H]1O[C@H](COP(=O)([O-])OP(=O)([O-])OP(=O)([O-])[O-])[C@@H](O)[C@H]1O
- H2O (WATER; mnx:WATER), H2O, charge 0, SMILES [H]O[H]

The same reaction in each source database:
- BiGG FA180COAabcp (Fatty acyl CoA transport via ABC system): ADP C10H12N5O10P2 [peroxisome] + H+ [peroxisome] + Phosphate [peroxisome] + Stearoyl-CoA (n-C18:0CoA) [peroxisome] = Stearoyl-CoA (n-C18:0CoA) [cytosol] + ATP C10H12N5O13P3 [peroxisome] + H2O H2O [peroxisome]
- ModelSEED rxn09845 (fatty acyl-CoA transport via ABC system; FA180COAabcp): H2O [inside] + ATP [inside] + strcoa [outside] = ADP [inside] + Phosphate [inside] + H+ [inside] + strcoa [inside]
